Storax (USP)
KEGG drug D09005

## Properties
- Source: Liquidambar orientalis, Liquidambar styraciflua

## Efficacy
- Pharmaceutic aid (flavor)

## Classification
- Crude drugs > Dicot plants: others > Hamamelidaceae (witch-hazel family)

## Comment
- resin

## Cross-references
- CAS: 8046-19-3
- PubChem: 96025688
